α-carotene biosynthesis

Organisms with evidence: Arabidopsis thaliana, Lactuca sativa romaine
Source: PlantCyc 17.0

Reactions in order:
1. all-trans-lycopene => δ-carotene (EC 5.5.1.18; RXN1F-147)
   enzyme: trans-lycopene ε-cyclase [Solanum lycopersicum], encoded by CrtL-e; evidence: PMID 10205893. Note: The lycopene ε-cyclase found in Solanum lycopersicum was recombinantly expressed into Escherichia coli and shown to predominantly yield the production of δ-carotene, with trace amounts of ε-carotene. However, since ε-carotene is not usually found in tomato tissues, it has been postulated that its presence might be the result of the gene heterologous expression in Escherichia coli.
   enzyme: lycopene ε-cyclase [Lactuca sativa], encoded by LCYe; evidence: PMID 11226339. Note: The lycopene ε-cyclase found in Lactuca sativa differs from the Arabidopsis thaliana lycopene ε cyclase in that it can catalyze the addition of an ε-ring at both ends of lycopene to for a bicyclic ε-carotene. The cDNA encoding this protein was recombinantly expressed into E. coli and shown to yield predominantly (? 90%) ε-carotene; this result is in accord with the accumulation of carotenoids with two ε-rings in romaine lettuce in vivo.
   enzyme: lycopene ε cyclase [Arabidopsis thaliana], encoded by LUT2 (AT5G57030); evidence: PMID 8837512. Note: The cDNA encoding the ε-cyclase catalyzing the cyclization of lycopene was isolated from Arabidopsis thaliana and recombinant expressed in E. coli. It was demonstrated that the ε-cyclase added one ring forming the monocyclic δ-carotene but was unable to introduce a second ε ring.
2. δ-carotene => α-carotene (EC 5.5.1.19; RXN1F-148)
   enzyme: δ-carotene β-cyclase [Chlamydomonas reinhardtii], encoded by Cre06.g267600; evidence: PMID 16143839. Note: Lycopene epsilon cyclase (CrtL-e) (LEC), chloroplast precursor MapMan: 16.1.4.4 secondary metabolism.isoprenoids.carotenoids.lycopene epsilon cyclase MapMan: 20.2.5 stress.abiotic.light
   enzyme: δ-carotene β-cyclase [Solanum lycopersicum], encoded by CrtL-b; evidence: PMID 8624411, 10205893. Note: The lycopene β-cyclase found in tomato is encoded by the CrtL-b gene which was isolated from tomato leaves. The gene was recombinantly expressed in Escherichia coli and shown to encode a protein able to add a β ring at each end of all-trans-lycopene to form all-trans-β-carotene (and the intermediate: γ-carotene). Additionally, the enzyme was shown to catalyze the formation of β-zeacarotene from all-trans neurosporene. When the gene was coexpressed in Escherichia coli with constructs containing the tomato gene CrtL-e encoding the lycopene ε-cyclase, variable amounts (depending on the constructs used) of α-carotene were obtained, showing that the same lycopene β-cyclase could be used in the formation of β-carotene and α-carotene.

Genes (5): CrtL-e, LCYe, LUT2, Cre06.g267600, CrtL-b

Identifier: PWY-5946
Pathway class: C40 Carotenoid Biosynthesis
Part of: superpathway of carotenoid biosynthesis in plants
Linked pathways: δ-carotene -> lactucaxanthin biosynthesis
Expected taxonomic range: Cyanobacteriota; Rhodophyta; Viridiplantae; Fungi; Chlorophyta
References: PMID 8837512, 15012246, 10205893

Summary:
General information: Carotenoids with cyclic ends are integral constituents of plants, algae and cyanobacteria photosynthetic reaction centers. Animals, including humans, cannot synthesize carotenoids, although they are an essential source of retinoids and vitamin A. These isoprenoids pigments are lipid-soluble and are involved in a variety of functions including: protection against photooxidative stress through energy-dissipation of excess light absorbed by the antenna pigments; light-harvest for photosynthesis; the prominent lutein, as well as zeaxanthin, are involved in the reduction of cataract and macular degeneration; others are exploited as coloring agents in flowers and fruits to attract pollinators (and in industry as food colorant) and agents of seed dispersal; finally they are precursors for the plant growth hormone abscisic acid and vitamin A (for a succinct review of the applications of carotenoids, see [PMID 15012246]). Carotenoids are C40 isoprenoids which consist of eight isoprene units and can be divided in two major groups: carotene and xanthophylls. Carotenes are linear or cyclized hydrocarbons such as lycopene, α-carotene and β-carotene. Xanthophylls are oxygenated derivatives (epoxy, keto or hydroxyl groups) of carotenes; for example: lutein, zeaxanthin. The carotenoid composition varies from species to species; the concentration and composition of xanthophylls are affected by light intensity and the accumulation of specific carotenoids in fruit and flower chromoplasts is a highly, developmentally regulated process [PMID 12232210, 8485401]. Important carotenoids variations are observed during fruit ripening (for review, see [PMID 10205893]). Higher plant chloroplasts typically accumulate lutein, β-carotene, violaxanthin and neoxanthin in the thylakoid membrane-bound photosystems [PMID 1885603]. β-Carotene is generally found in the reaction center where it plays a critical photoprotective role by quenching triplet chlorophyll and singlet oxygen, and can undergo rapid degradation during photooxidation. Adjacent to the reaction centers, in the core complex proteins, β-carotene and lutein can be found [PMID 1885603, 8444169]. Finally, the surrounding antenna complexes contain xanthophylls (lutein, violaxanthin and neoxanthin) [PMID 1885603, 8444169]. In the chromoplasts of ripening fruits and flower petals, and in the chloroplasts of senescing leaves, the carotenoids are found in membranes or in oil bodies or other structures within the stroma. This pathway: An important branch-point in the biosynthesis of carotenoids lies in the cyclization of the linear, pink all-trans-lycopene into carotenes with all-β-, all-ε- or mixed β and ε rings. The cyclization reactions are catalyzed by lycopene β- or ε-cyclases. These cyclases all share a conserved amino acid sequence signature and bind dinucleotides such as FAD and NADP [PMID 8837512], but otherwise share little resemblance. A single cyclization reaction by lycopene ε-cyclase results in the formation of δ-carotene. A second cyclization is performed by lycopene β-cyclase, generating α-carotene. A second cyclization by lycopene ε-cyclase is unlikely, as the ε-cyclase does not seem to be able to add a second ε ring to the monocyclic δ-carotene [PMID 8837512]. It has been postulated that the regulation of ε-cyclase, possibly through control of gene expression, determines xanthophylls composition in leaves and other plant tissues, since its products (δ-carotene) is destined to the α-carotene branch [PMID 10205893].
